Reaction: H2O + Acetyl-YASQETFG-7-amino-4-trifluoromethylcoumarin <-> 7-Amino-4-trifluoro-methylcoumarin + Acetyl-YASQETFG (SABIO-RK)

Homo sapiens: Cysteine endopeptidases (EC 3.4.22), ATG4B (Q9Y4P1). Source: Kinetics comparisons of mammalian Atg4 homologues indicate selective preferences toward diverse Atg8 substrates (PMID 21177865).
  Acetyl-YASQETFG-7-amino-4-trifluoromethylcoumarin + H2O => 7-Amino-4-trifluoro-methylcoumarin + Acetyl-YASQETFG; tissue HEK-293A cell; recombinant; pH 7.2, 37 °C; kcat/Km(Acetyl-YASQETFG-7-amino-4-trifluoromethylcoumarin) 0.047 M^-1 s^-1, Km(Acetyl-YASQETFG-7-amino-4-trifluoromethylcoumarin) 0.00167 ± 9e-05 M, concentration(unknown compound) 0.05 mg/ml, concentration(Acetyl-YASQETFG-7-amino-4-trifluoromethylcoumarin) 0 to 0.0012 M
  H2O + Acetyl-YASQETFG-7-amino-4-trifluoromethylcoumarin => Acetyl-YASQETFG + 7-Amino-4-trifluoro-methylcoumarin; tissue HEK-293A cell